# acetyl-CoA:L-homoserine O-acetyltransferase
KEGG reaction R01776

Equation:
Acetyl-CoA + L-Homoserine <=> CoA + O-Acetyl-L-homoserine

Compounds:
* CoA (C00010, C21H36N7O16P3S)
* Acetyl-CoA (C00024, C23H38N7O17P3S)
* L-Homoserine (C00263, C4H9NO3)
* O-Acetyl-L-homoserine (C01077, C6H11NO4)

Substrate-product pairs:
* CoA / Acetyl-CoA (RC00004)
* L-Homoserine / O-Acetyl-L-homoserine (RC00041)

Pathways:
* Cysteine and methionine metabolism (map00270)
* Metabolic pathways (map01100)

Enzymes:
* homoserine O-acetyltransferase (EC 2.3.1.31)

Orthologs:
* homoserine O-acetyltransferase/O-succinyltransferase (metX, K00641): budding yeast MET2
* homoserine O-succinyltransferase/O-acetyltransferase (metA, K00651): E. coli metA
* serine/homoserine O-acetyltransferase (dcsE, K19726)

Cross-references:
* RHEA: 13704
